Intersection sets of the differentially expressed miRNAs constitute complex interaction networks.A Venn diagram illustrating the production of intersection sets from three miRNA target prediction algorithms
MicroRNAs Regulate Osteogenesis and Chondrogenesis of Mouse Bone Marrow Stromal Cells. Salla Suomi, et al. Gene Regul Syst Bio. 2008;2:177-191. PMC2733092, F4

Intersection sets of the differentially expressed miRNAs constitute complex interaction networks.A Venn diagram illustrating the production of intersection sets from three miRNA target prediction algorithms. Differentially expressed miRNAs were selected for miRNA target predictions by PicTar, TargetScan and miRBase. Intersection lists containing 8–107 predicted miRNA target genes (mean 63 genes) were then uploaded to Ingenuity Pathways Analysis (IPA) for further interaction network analysis. The miRNA target genes were overlaid onto a global molecular network developed from information contained in the Ingenuity Pathways Knowledge Base (www.ingenuity.com), and networks were then algorithmically generated based on their connectivity. Results from pathway analysis were combined with promoter analysis data to form a global regulatory network, as shown in the Figure. Composite loops (Shangi et al. 2007) were observed for three TFs marked with red nodes (PBX1, PPARγ and HIF1α); these harboured TFBSs in upstream regions of miRNAs while they were also predicted as target genes for the same miRNA. Two miRNA clusters that were found to target significantly interacting genes are marked in the Figure with rectangles. Arrows represent miRNAs that are predicted to regulate a specific gene. Nodes are displayed using various shapes that represent the functional class of the gene product.

Candidate Homo sapiens genes, from OCR of the figure and alias matching: BMP4, PGF, VEGFA, MYC, RFX1, RUNX2, PPARG, PBX1, SOX9, MYOD1, SOX6, MIR182
